MNXR194423: reaction in the MetaNetX namespace

Reaction: S-adenosyl-L-homocysteine (MNXM1102167) + a 5'-end (5'-triphosphoguanosine)-(2'-O-methyladenylyl)-adenylyl-cytidylyl-adenosine in mRNA (MNXM1135026) = a 5'-end (5'-triphosphoguanosine)-adenylyl-adenylyl-cytidylyl-adenosine in mRNA (MNXM1135023) + S-adenosyl-L-methionine (MNXM1363767)
Not balanced or not checked.
Compounds:
- S-adenosyl-L-homocysteine (MNXM1102167; chebi:57856), C14H20N6O5S, charge 0, SMILES NC1=NC=NC2=C1N=CN2[C@@H]1O[C@H](CSCC[C@H]([NH3+])C(=O)[O-])[C@@H](O)[C@H]1O
- a 5'-end (5'-triphosphoguanosine)-(2'-O-methyladenylyl)-adenylyl-cytidylyl-adenosine in mRNA (MNXM1135026; rheaG:16801)
- a 5'-end (5'-triphosphoguanosine)-adenylyl-adenylyl-cytidylyl-adenosine in mRNA (MNXM1135023; rheaG:16797)
- S-adenosyl-L-methionine (MNXM1363767; chebi:59789), C15H23N6O5S, charge 1, SMILES C[S+](CC[C@H]([NH3+])C(=O)[O-])C[C@H]1O[C@@H](N2C=NC3=C2N=CN=C3N)[C@H](O)[C@@H]1O

The same reaction in each source database:
- Rhea 65380: a 5'-end (5'-triphosphoguanosine)-adenylyl-adenylyl-cytidylyl-adenosine in mRNA + S-adenosyl-L-methionine = a 5'-end (5'-triphosphoguanosine)-(2'-O-methyladenylyl)-adenylyl-cytidylyl-adenosine in mRNA + S-adenosyl-L-homocysteine + H(+)
